MNXR116432: reaction in the MetaNetX namespace

Reaction: renierapurpurin + a reduced two electron carrier + O2 = Acceptor + chi,chi-Caroten-18-ol + H2O
Not balanced or not checked.
Compounds:
- renierapurpurin (MNXM12879; metacycM:CPD-11457), C40H48, charge 0, SMILES CC1=CC=C(/C=C/C(C)=C/C=C/C(C)=C/C=C/C=C(C)/C=C/C=C(C)/C=C/C2=C(C)C(C)=C(C)C=C2)C(C)=C1C
- a reduced two electron carrier (MNXM36; metacycM:Donor-H2), H4*, charge 0, SMILES [H][*]([H])([H])[H]
- O2 (MNXM735438; chebi:15379), O2, charge 0, SMILES O=O
- Acceptor (MNXM8975; keggC:C00028)
- chi,chi-Caroten-18-ol (MNXM9723; chebi:177826), C40H48O, charge 0, SMILES CC1=CC=C(/C=C/C(C)=C/C=C/C(C)=C/C=C/C=C(C)/C=C/C=C(C)/C=C/C2=CC=C(CO)C(C)=C2C)C(C)=C1C
- H2O (WATER; mnx:WATER), H2O, charge 0, SMILES [H]O[H]
EC numbers: 1.14.99.M6

The same reaction in each source database:
- MetaCyc RXN-10650: dioxygen + renierapurpurin + a reduced two electron carrier => 18-hydroxyrenierapurpurin + H2O + an oxidized electron carrier
- ModelSEED rxn44984: O2 + chi,chi-carotene + Donor-H2 = H2O + Acceptor + 18-hydroxy-chi,chi-carotene
